HDAC7 (Homo sapiens): relations recorded in Comparative Toxicogenomics Database
Gene-to-gene relations here were derived automatically, often by joining two papers through a shared chemical. They need not mean that one gene acts on the other.

HDAC7 has its expression controlled by INS [PMID 28628672].
HDAC7 is affected by 17beta-estradiol [PMID 22574217, 22952798]; 3-isobutyl-1-methyl-7H-xanthine [PMID 28628672]; 4,4'-sulfonyldiphenol [PMID 28628672]; CGP 52608 [PMID 28238834]; FR900359 [PMID 37730182]; Nicotine [PMID 24709674]; Resveratrol [PMID 23557933]; acrolein [PMID 32699268]; alpha-pinene [PMID 32699268]; arsenite(3-) [PMID 23974009]; benzo[a]pyrene [PMID 30157460, 32234424]; bisphenol A [PMID 32030086]; butanal [PMID 26079696]; caffeine [PMID 35688186]; carbamazepine [PMID 15850602]; copper(II) sulfate [PMID 19549813]; coumarin [PMID 35688186]; dexamethasone [PMID 28628672]; dicrotophos [PMID 28302478]; diethylstilbestrol [PMID 32088792]; disodium selenite [PMID 18175754]; indometacin [PMID 28628672]; ivermectin [PMID 32959892]; methylarsonous acid [PMID 23891734]; ozone [PMID 32699268, 35430440].
HDAC7 is affected by perfluorohexanesulfonic acid [PMID 25812627]; perfluorononanoic acid [PMID 25812627]; perfluorooctane-1-sulfonic acid [PMID 25812627]; perfluorooctanoic acid [PMID 25812627]; propanal [PMID 26079696]; quercetin [PMID 35688186]; sodium arsenite [PMID 22952798]; sunitinib [PMID 31533062]; valproic acid [PMID 24200999, 25979313, 26272751, 29154799]; volatile organic compound [PMID 32699268]; vorinostat [PMID 18850582, 23891734, 27188386].
HDAC7 is in a complex with RORA.